Organism: Rattus norvegicus
Assembly: Heterodimer

Components:
Calcrl (Calcitonin gene-related peptide type 1 receptor, UniProt Q63118), 1 copy
Ramp2 processed chain (Receptor activity-modifying protein 2, UniProt Q9JHJ1-PRO_0000030174), 1 copy

Ligands: Adrenomedullin (AM, ADM) (P43145, PRO_0000000975)
ChEMBL targets: CHEMBL2103731
Evidence: biological system reconstruction evidence based on orthology evidence used in manual assertion (ECO:0005544)
References: PMID 18687416, PMID 21649645, PMID 24115156

Complex: Adrenomedullin receptor AM1 complex
Complex Portal accession: CPX-244
Also called: AM1 complex; CALRL-RAMP2 complex; ADM1 receptor; Adrenomedullin receptor AM1; CALCRL/RAMP2

A transmembrane, G-protein-coupled signalling receptor complex that serves as the adrenomedullin (AM) receptor to control neovascularization and the stabilization of vascular integrity. AM, a polypeptide, belongs to the calcitonin family of peptides. It is produced by vascular smooth muscle cells and endothelial cells and has strong hypotensive and vasodilation activity. RAMP2 is responsible for transporting CALCRL to the plasma membrane.

Properties: Consisting of the calcitonin receptor-like receptor (CALCRL), a class B G-protein-coupled receptor, and RAMP2, a receptor activity-modifying protein. The ligand binding site resides in the dimerization-interface of the extracellular domains. MW ~80 kD buried surface: 924 A^2 Complex may also exist with CALCRL as dimer.

Gene Ontology: adrenomedullin binding (GO:1990409); adrenomedullin receptor activity (GO:0001605); adrenomedullin receptor complex (GO:1903143); adenylate cyclase-activating G-protein coupled receptor signaling pathway (GO:0007189); adrenomedullin receptor signaling pathway (GO:1990410); calcitonin gene-related polypeptide receptor activity (GO:0001635)